Regulation of smooth muscle contractility
The uterine myocyte as a target for prevention of preterm birth. B.F. Mitchell, et al. Facts Views Vis Obgyn. 2013;5(1):72-81. PMC3987349, Fig. 1

Regulation of smooth muscle contractility. Uterine stimulants generally stimulate specific G-protein coupled receptors (GPCR) on the myocyte membrane. This triggers two stimulatory pathways. The Gαq subunit activates phospholipase C (PLC) in the adjacent membrane and this results in hydrolysis of membrane phosphoinositides to from inositol trisphosphate (IP3) and diacyl glycerol, which can activate protein kinase C (PKC; see text). IP3 stimulates release of Ca2+ from the sarcoplasmic reticulum and the resulting decrease in cell membrane resting potential leads to massive influx of Ca2+ from the extracellular space through voltage–gated L-type Ca2+-channels. Ca2+ binds to calmodulin (CaM). The Ca2+-CaM complex interacts with and activates myosin regulatory light chain kinase (MLCK). MLCK mediates the phosphorylation of myosin regulatory lights chains (RLC) and initiates the contractile apparatus. The second stimulatory pathway is mediated through Gα12-14. This causes activation of a guanidine nucleotide exchange factor (GEF), which activates membrane rhoA-GDP by substituting GTP for the GDP. The rhoA-GTP activates rhoA-associated kinase (ROK). ROK phosphorylates myosin regulatory light chain phosphatase (MLCP), which inhibits its activity. Since MLCP is normally responsible for removing the phosphate from pRLC to cause uterine relaxation, enhanced ROK activity prolongs the effectiveness of pRLC and promotes enhanced contractile activity. The major inhibitory pathways might also be mediated by GPCR, linked through Gαs resulting in activation of adenylate cyclase (AC) or direct activation of guanylate cyclase (GC), which in turn activates protein kinase A (PKA) or PKG. These kinases inhibit contractility through a variety of mechanisms described in the text. The green lines indicate stimulatory activity and the red lines inhibitory. The broken line indicates an indirect effect.
